# Outer membrane lipoprotein OprI precursor (oprI, PA2853)

Organism: Pseudomonas aeruginosa PAO1
Location: Outer Membrane Vesicle

## Gene Ontology
Component: outer membrane